MNXR176468: chitobiase

Reaction: alpha-D-glucosamine 6-phosphate (MNXM1104065) + beta-D-glucosamine (MNXM1105684) + H(+) (MNXM1) = beta-D-glucosaminyl-(1->4)-beta-D-glucosamine-6-phosphate (MNXM491941) + H2O (WATER)
Mass and charge balanced.
EC numbers: 3.2.1.-

The same reaction in each source database:
- ModelSEED rxn23060 (chitobiase; RXN-12629.c): H2O + beta-D-glucosaminyl-(1->4)-beta-D-glucosamine-6-phosphate = GLUM + D-Glucosamine phosphate
